Pathway figure: Biogenesis of miRs
Paper: MicroRNAs in embryonic stem cell function and fate. Gustavo Tiscornia, et al. Genes Dev. 2010 Dec 15;24(24):2732-2741. PMC3003189, F1
Automatic matches of the figure's words to Homo sapiens gene names (unchecked): DGCR8, SCPEP1, DICER1, DROSHA

Caption: Biogenesis of miRs. (A) The canonical pathway is shown boxed in violet. Most miR promoters characterized to date are typical of RNA polymerase II transcribed genes (), and give rise to a 5′-capped, spliced, and polyadenylated primary precursor (pri-miR) (a), formed by one or several concatenated hairpin structures (, ; ) consisting of a stem (containing a miR) and a terminal loop. The pri-miR is recognized cotranscriptionally in the nucleus by the Microprocessor complex (b), whose catalytic core (formed by the Drosha and DGCR8 proteins) processes the base of the stem of the pri-miR and trims away the flanking sequences to release an intermediate stem–loop structure (known as pre-miR) of ∼70 nt (c). (B) A second, noncanonical pathway is shown boxed in pink. (d) Some animal miRs (“mirtrons”) are embedded in mRNA introns and completely bypass processing by Microprocessor. (e) Instead, they are processed by splicing and debranching (). In both cases, the resulting pre-miR is transported to the cytoplasm (via the exportin–RanGTP pathway) (f) (), where the loop is further processed by the Dicer complex to release a mature miR duplex (g), which is finally incorporated into the RISC (h) (). The RISC recognizes the miR duplex, unwinds it, selects the miR strand while degrading the passenger strand, and mediates recognition of the target mRNA. The downstream regulatory effect is degradation of the mRNA (the prevalent mechanism in mammalian cells (i) () or its translational repression (j) (; ), although instances of up-regulation have also been reported (k) ().
